Pathway: lipoprotein biosynthesis (diacylglyceryl transfer)
Organism: Staphylococcus aureus (strain MW2)

Class: Protein modification

Member: Phosphatidylglycerol--prolipoprotein diacylglyceryl transferase, gene lgt (MW0723), UniProt Q8NXL8, EC 2.5.1.145
  L-cysteinyl-[prolipoprotein] + a 1,2-diacyl-sn-glycero-3-phospho-(1'-sn-glycerol) = an S-1,2-diacyl-sn-glyceryl-L-cysteinyl-[prolipoprotein] + sn-glycerol 1-phosphate + H(+) [RHEA:56712]
  Location: Cell membrane; Multi-pass membrane protein
  Evidence for the pathway: by sequence model
